Compound: Acequinocyl
KEGG compound C18535

Properties
Formula: C24H32O4
Exact mass: 384.2301
Mol weight: 384.5085

Classification
Pesticides > Pesticides > Insecticides > Acaricides

Cross-references
CAS: 57960-19-7
PubChem: 124489209
ChEBI: 38592
